Nuclear receptor ROR-beta (gene RORB, UniProt Q92753, HMDBP11532, locus 9q22); also called Nuclear receptor RZR-beta, Nuclear receptor subfamily 1 group F member 2, Retinoid-related orphan receptor-beta

Organism: Homo sapiens
Type: enzyme
Location: Nucleus (Probable)
General function: Involved in sequence-specific DNA binding transcription factor activity
Specific function: Orphan nuclear receptor required for normal postnatal development of rod and cone photoreceptor cells. Regulates transcription of OPN1SW in cone photoreceptor cells by binding the sequence 5'-AGGTCA-3' in the OPN1SW promoter
Domains: Hormone_recep (PF00104), zf-C4 (PF00105)

Associated metabolites:
Melatonin (PMID 7961794)

Gene Ontology:
Component: organelle; membrane-bounded organelle; intracellular membrane-bounded organelle; nucleus
Function: dna binding; nucleic acid binding; receptor activity; sequence-specific dna binding; signal transducer activity; molecular transducer activity; ligand-dependent nuclear receptor activity; steroid hormone receptor activity; sequence-specific dna binding transcription factor activity; ion binding; transition metal ion binding; zinc ion binding; binding; metal ion binding; cation binding
Process: regulation of macromolecule metabolic process; biological regulation; regulation of biological process; regulation of metabolic process; regulation of transcription, dna-dependent; regulation of transcription; regulation of gene expression

References:
PMID 15164053, PMID 17974005